Target: EGFL6
Organism: Homo sapiens
Identifier: Q8IUX8
Protein name: Epidermal growth factor-like protein 6

Regulation collected from pathway and interaction resources:
- Binding partners, no direction known: SH3GL2 [HPRD, Lit-BM-17, SPIKE; PMID 16169070, 21900206, 16713569]; SH3GL3 [HPRD, SPIKE; PMID 16169070, 16713569]

Intercellular roles and location: ecm, extracellular, ligand, secreted